9alpha-hydroxy-1,4-BNC-CoA (cpd24022) in ModelSEED biochemistry

formula C43H60N7O19P3S, charge -4, mass 1107.0; SMILES C[C@H](C(=O)SCCNC(=O)CCNC(=O)[C@H](O)C(C)(C)COP(=O)([O-])OP(=O)([O-])OC[C@H]1O[C@@H](n2cnc3c(N)ncnc32)[C@H](O)[C@@H]1OP(=O)([O-])[O-])[C@H]1CC[C@H]2[C@@H]3CCC4=CC(=O)C=C[C@]4(C)[C@@]3(O)CC[C@]12C; InChIKey LADHGLGIICSZTL-ISEMAQJJSA-J

Synonyms: 9alpha-hydroxy-3-one-23,24-bisnorchol-1,4-dien-22-yl-CoA; 9alpha-hydroxy-3-oxo-23,24-bisnorchol-1,4-dien-22-yl-CoA; 9alpha-hydroxy-3-oxo-23,24-bisnorchola-1,4-dien-22-oyl-coenzyme A(4-); 9alpha-hydroxy-3-oxochola-1,4-dien-22-oyl-CoA

MetaCyc CPD-13743; ChEBI 85547

Formed in:
- NADH + O2 + H+ + 1,4-BNC-CoA => H2O + NAD + 9alpha-hydroxy-1,4-BNC-CoA (rxn23142, EC 1.14.13.-)
- O2 + 2 H+ + 1,4-BNC-CoA + 2 Reduced-ferredoxins <=> H2O + 9alpha-hydroxy-1,4-BNC-CoA + 2 Oxidized-ferredoxins (rxn46980)